Organism: Pseudomonas aeruginosa PAO1
Location: Cytoplasmic
General function: lipopolysaccharide biosynthetic process, metabolic process, lipopolysaccharide core region biosynthetic process
Specific function: transferase activity, transferring glycosyl groups, lipid A-core heptosyltransferase activity

Protein: heptosyltransferase II Heptose II transferase (waaF, PA5012); also called rfaF